Pathway figure: Trafficking of TLR4
Paper: Molecular and Cellular Regulation of Toll-Like Receptor-4 Activity Induced by Lipopolysaccharide Ligands. Ardiyanto Liaunardy-Jopeace, et al. Front Immunol. 2014;5:473. PMC4186342, F1
Text mining of the figure suggests these Homo sapiens genes: TLR4, CD14, TMED7, RAB7B, RAB10, RAB11A

Caption: Trafficking of TLR4. A simplified schematic of TLR4 trafficking in the early secretory and endocytic pathways. (1) Upon translation, folding, and glycosylation of the protein in the ER, nascent TLR4 is recognized by TMED7 cargo receptor to be trafficked anterogradely in COP II-coated vesicles toward the Golgi complex (). (2) Following maturation within the Golgi complex, mature TLR4, along with MD2 (not shown in diagram), is transported to the cell surface via vesicular trafficking that is Rab10 dependent (). (3) Alternatively, mature TLR4 can be translocated to endosomal recycling compartment (ERC) where it forms a distinct intracellular pool of receptors that can recognize phagocytosed Gram-negative bacteria such as E. coli (). From here, activated TLR4 can mount innate immune responses intracellularly independent of the cell surface receptor. It is likely that the ERC also act as a recycling organelle for new and old receptors back to the cell surface to resensitize the cell. (4) Finally, upon receptor activation on the cell surface, receptor is endocytosed into early endosome where TRIF/TRAM pathway is initiated. Eventually, the early endosome matures into late endosome fuse with the lysosome where the receptor will be degraded to terminate the signaling. This process is Rab7b-dependent.
